Pathway figure: Working model of ID/anemia-suppressed hippocampal IGF signaling
Paper: Gestational-neonatal iron deficiency suppresses and iron treatment reactivates IGF signaling in developing rat hippocampus. Phu V. Tran, et al. Am J Physiol Endocrinol Metab. 2012 Feb;302(3):E316-E324. PMC3287363, F7
Text mining of the figure suggests these Homo sapiens genes: HIF1A, IGF1R, IRS1, ELK1, FOXO1, TSC2, MTOR

Caption: A working model of ID/anemia-suppressed hippocampal IGF signaling. Hippocampal ID-lowered IGF/PI3K/Akt signaling (downward light gray arrows) preferentially leads to reduced neurogenesis and synaptogenesis. In contrast, PI3K-independent activation of the Erk1/2 pathway (upward black arrows) may overcome its PI3K-dependent repression. In an adaptive sense, this may have a stimulatory effect on promoting cellular survival. mTOR, mammalian target of rapamycin; FoxO1, forkhead box O1; Hif1α, hypoxia-inducible factor 1α.
